Granisetron
organism not stated, Comparative Toxicogenomics Database, MeSH D017829

Interactions in context:
- Granisetron binds to and results in decreased activity of HTR3A protein (PMID 10026168)
